Reaction: 2-Methyl-4-amino-5-hydroxymethylpyrimidine diphosphate + 4-Methyl-5-(2-phosphoethyl)-thiazole <-> Diphosphate + Thiamine monophosphate (SABIO-RK)

Arabidopsis thaliana: thiamine-phosphate diphosphorylase (EC 2.5.1.3), TH1 (Q5M731). Source: A th-1 Mutant of Arabidopsis thaliana Is Defective for a Thiamin-Phosphate-Synthesizing Enzyme: Thiamin Phosphate Pyrophosphorylase (PMID 16666289).
  2-Methyl-4-amino-5-hydroxymethylpyrimidine diphosphate + 4-Methyl-5-(2-phosphoethyl)-thiazole => Diphosphate + Thiamine monophosphate; 37 °C; concentration(unknown compound) 3.5 mg/ml, concentration(4-Methyl-5-(2-phosphoethyl)-thiazole) 0 to 0.032 M, concentration(2-Methyl-4-amino-5-hydroxymethylpyrimidine diphosphate) 0 to 0.031 M, Km(4-Methyl-5-(2-phosphoethyl)-thiazole) 2.7e-06 M, Km(2-Methyl-4-amino-5-hydroxymethylpyrimidine diphosphate) 1.8e-06 M
Escherichia coli: thiamine-phosphate diphosphorylase (EC 2.5.1.3), thiE (P30137). Source: A th-1 Mutant of Arabidopsis thaliana Is Defective for a Thiamin-Phosphate-Synthesizing Enzyme: Thiamin Phosphate Pyrophosphorylase (PMID 16666289).
  4-Methyl-5-(2-phosphoethyl)-thiazole + 2-Methyl-4-amino-5-hydroxymethylpyrimidine diphosphate => Thiamine monophosphate + Diphosphate; 37 °C; Km(2-Methyl-4-amino-5-hydroxymethylpyrimidine diphosphate) 8.5e-07 M, concentration(unknown compound) 3.5 mg/ml, Km(4-Methyl-5-(2-phosphoethyl)-thiazole) 4e-07 M, concentration(2-Methyl-4-amino-5-hydroxymethylpyrimidine diphosphate) 0 to 0.031 M, concentration(4-Methyl-5-(2-phosphoethyl)-thiazole) 0 to 0.032 M
Zea mays: thiamine-phosphate diphosphorylase (EC 2.5.1.3), bth1 (Q2UVH9). Source: Molecular characterization of the thi3 gene involved in thiamine biosynthesis in Zea mays: cDNA sequence and enzymatic and structural properties of the recombinant bifunctional protein with 4-amino-5-hydroxymethyl-2-methylpyrimidine (phosphate) kinase and thiamine monophosphate synthase activities (PMID 17696876).
  2-Methyl-4-amino-5-hydroxymethylpyrimidine diphosphate + 4-Methyl-5-(2-phosphoethyl)-thiazole => Thiamine monophosphate + Diphosphate; tissue leaf; inhibited by ATP; rate law Uncompetitive inhibition; recombinant; pH 8, 37 °C; Ki(ATP) 0.0034 ± 0.0009 M, Vmax 4.433e-08 ± 3.667e-09 mol s^-1 g^-1, Km(4-Methyl-5-(2-phosphoethyl)-thiazole) 1.79e-06 ± 6.3e-07 M, concentration(4-Methyl-5-(2-phosphoethyl)-thiazole) 0 to 0.00015 M, concentration(unknown compound) 0.05 mg/ml, concentration(ATP) 0 to 0.01 M, concentration(2-Methyl-4-amino-5-hydroxymethylpyrimidine diphosphate) 0.015 M
  2-Methyl-4-amino-5-hydroxymethylpyrimidine diphosphate + 4-Methyl-5-(2-phosphoethyl)-thiazole => Thiamine monophosphate + Diphosphate; tissue leaf; rate law Uncompetitive inhibition; recombinant; pH 8, 37 °C; concentration(2-Methyl-4-amino-5-hydroxymethylpyrimidine diphosphate) 0 to 0.00015 M, Ki(2-Methyl-4-amino-5-hydroxymethylpyrimidine diphosphate) 1.48e-05 ± 6.3e-06 M, concentration(4-Methyl-5-(2-phosphoethyl)-thiazole) 1.5e-06 M, Km(4-Methyl-5-(2-phosphoethyl)-thiazole) 1.28e-05 ± 6.9e-06 M, Vmax 1.417e-07 ± 6.5e-08 mol s^-1 g^-1, concentration(unknown compound) 0.05 mg/ml